Crosstalk between adipose tissue clock and important signaling targets
Circadian Rhythm in Adipose Tissue: Novel Antioxidant Target for Metabolic and Cardiovascular Diseases. Andy W. C. Man, et al. Antioxidants (Basel). 2020 Oct;9(10):968. PMC7601443, F3

Crosstalk between adipose tissue clock and important signaling targets. Considerable evidence has been shown to support the hypothesis that oxidative stress and circadian rhythm are interrelated. Identification of important CGGs and pathway involved in adipose tissue function is important to improve the understanding of clock involvement in the pathophysiology of metabolic diseases. The intact circadian oscillations of these targets are important in maintaining the balance between oxidative status and energy metabolism in the adipose tissue. mTOR, mammalian target of rapamycin; PPARs, peroxisome proliferator-activated receptors; PGC1, PPARγ coactivator 1; GLP-1, glucagon-like petide-1; DPP-IV, dipeptidyl peptidase-IV; eNOS, endothelial nitric oxide synthase; NO, nitric oxide; SIRT1, sirtuin 1; NAD; nicotinamide adenine dinucleotide; NAMPT; nicotinamide phosphoribosyltransferase; AMPK, 5’ adenosine monophosphate-activated protein kinase; KLF15, Krüppel-like factor 15; BCAA, branched-chain amino acid.

Possible Homo sapiens genes, matched automatically to the figure's text: MTOR, KLF15, CLOCK, NAMPT, SIRT1
